Organism: Arabidopsis thaliana
Source: AraCyc 15.0

Steps:
1. a 2,3,4-saturated fatty acyl-[acp] + a malonyl-[acp] + H+ => a soluble [acyl-carrier protein] + a 3-oxoacyl-[acp] + CO2 (EC 2.3.1.86, 2.3.1.85, 2.3.1.41)
   enzyme: 2,3,4-saturated fatty acyl-[acp]:malonyl-[acyl-carrier protein] C-acyltransferase (decarboxylating), encoded by AT5G46290.3; located in mitochondrial matrix; evidence: experimental
   enzyme: 3-oxoacyl-[acyl-carrier protein] synthase, encoded by AT1G74960.2; evidence: computational
2. a 3-oxoacyl-[acp] + NADPH + H+ => a (3R)-3-hydroxyacyl-[acyl-carrier protein] + NADP+ (EC 2.3.1.86, 2.3.1.85, 1.1.1.100)
   enzyme: 3-oxoacyl-[acyl-carrier protein] reductase, encoded by AT1G24360.1; evidence: computational, experimental, PMID 1575676
   enzyme: 3-oxoacyl-[ACP] reductase, encoded by AT1G63380.2; evidence: computational
   enzyme: fatty-acyl-CoA synthase, encoded by AT1G10310.1, AT1G62610.4, AT3G55290.1, AT3G55310.1, AT3G46170.1, AT2G17845.1; evidence: computational
3. a (3R)-3-hydroxyacyl-[acyl-carrier protein] => a trans-2-enoyl-[acyl-carrier protein] + H2O (EC 2.3.1.86, 2.3.1.85, 4.2.1.59)
   enzyme: fatty-acyl-CoA synthase, encoded by AT5G10160.1; evidence: computational
   enzyme: 3-hydroxyacyl-ACP dehydratase, encoded by AT2G22230.1; evidence: experimental, PMID 19101548
4. a trans-2-enoyl-[acyl-carrier protein] + NADH + H+ => a 2,3,4-saturated fatty acyl-[acp] + NAD+ (EC 1.3.1.9)
   no enzyme is linked to this step in the database
5. NADPH + a trans-2-enoyl-[acyl-carrier protein] + H+ => a 2,3,4-saturated fatty acyl-[acp] + NADP+ (EC 1.3.1.39, 1.3.1.104, 2.3.1.86, 2.3.1.85, 1.3.1.10)
   no enzyme is linked to this step in the database
   follows step 3

Genes (12): KASI, FAB1, AT1G24360, AT1G63380, AT1G10310, AT1G62610, AT3G55290, AT3G55310, AT3G46170, AT2G17845, AT5G10160, AT2G22230

This is the pathway fatty acid elongation -- saturated

Identifier: FASYN-ELONG-PWY
Pathway class: Fatty Acid Biosynthesis
Evidence: author statement, experimental

Summary:
The existence of this pathway in Arabidopsis is supported by literature evidence. The computational assignments of enzymes and genes to the pathway remain to be validated. Condensing enzymes, KAS I and KAS II are responsible for the elongation steps from C4 to C16, and from C16 to C18, respectively.
